trans-lycopene biosynthesis I (MetaCyc pathway; reactions matched in BKMS-react)

1. prephytoene diphosphate = 15-cis-phytoene + diphosphate
   enzyme: 15-cis-phytoene synthase (EC 2.5.1.32) [Arabidopsis thaliana PSY1]; no enzyme assigned
   note: a part of multi-step reaction (see R10177, R02065+R04218); see R07916; natural substrates
   ids: KEGG R04218,R07270; MetaCyc RXNARA-8002; SABIO-RK 8599; BRENDA BR48482,BS354739
2. all-trans-neurosporene + acceptor = all-trans-lycopene + reduced acceptor
   enzyme: no enzyme assigned; all-trans-zeta-carotene desaturase (EC 1.3.99.26); phytoene desaturase (neurosporene-forming) (EC 1.3.99.28); phytoene desaturase (3,4-didehydrolycopene-forming) (EC 1.3.99.30); phytoene desaturase (lycopene-forming) (EC 1.3.99.31)
   note: This reaction is catalyzed by several enzymes involved in carotenoid biosynthesis by different organisms. Different enzymes catalyze different number of successive desaturation steps, ending with different end products.  Enzymes known to catalyze this reaction include |FRAME: RXN-12411 "EC 1.3.99.26, all-trans-ζ-carotene desaturase"|, |FRAME: RXN-12414 "EC 1.3.99.31, phytoene desaturase (lycopene-forming)"|, and |FRAME: RXN-12413 "EC 1.3.99.30, phytoene desaturase (3,4-didehydrolycopene-forming)"|.; natural substrates, generic
   ids: MetaCyc RXN-12412; BRENDA BR49671
Gene names in square brackets are Swiss-Prot proteins with that EC number.